Marchf1 (MGI:MGI:1920175)
GO-CAM causal activity model. Organism: Mus musculus.

Annotated activities:
- Marchf1 has ubiquitin protein ligase activity; input H2-Ab1 [PMID 17255932]